Class: enzyme

Ligands:
Approved drug: methimazole (inhibitor, inhibition; human; PMID 748042)
Approved drug: propylthiouracil (inhibitor, inhibition; human; PMID 748042)
mitiperstat (inhibitor, inhibition; pIC50 6.2; human; PMID 36005476)

Target: thyroid peroxidase
Family: Thyroid hormone turnover
Genes: human TPO; mouse Tpo; rat Tpo